Reaction: CMP-(2-aminoethyl)phosphonate + diphosphate = CTP + (2-aminoethyl)phosphonate
Mass and charge balanced.
Compounds:
- CMP-(2-aminoethyl)phosphonate (MNXM1103498; chebi:147307), C11H19N4O10P2, charge -1, SMILES NC1=NC(=O)N([C@@H]2O[C@H](COP(=O)([O-])OP(=O)([O-])CC[NH3+])[C@@H](O)[C@H]2O)C=C1
- diphosphate (MNXM11; chebi:33019), HO7P2, charge -3, SMILES [H]OP(=O)([O-])OP(=O)([O-])[O-]
- CTP (MNXM1103718; chebi:37563), C9H12N3O14P3, charge -4, SMILES NC1=NC(=O)N([C@@H]2O[C@H](COP(=O)([O-])OP(=O)([O-])OP(=O)([O-])[O-])[C@@H](O)[C@H]2O)C=C1
- (2-aminoethyl)phosphonate (MNXM1692; chebi:57418), C2H8NO3P, charge 0, SMILES [NH3+]CCP(=O)([O-])O

The same reaction in each source database:
- BiGG: Diphosphate + CMP-2-aminoethylphosphonate = CTP C9H12N3O14P3 + H+ + 2-Aminoethylphosphonate
- KEGG: CTP + 2-Aminoethylphosphonate <=> Diphosphate + CMP-2-aminoethylphosphonate
- MetaCyc: CTP + (2-aminoethyl)phosphonate => CMP-(2-aminoethyl)phosphonate + diphosphate
- Rhea: (2-aminoethyl)phosphonate + CTP = CMP-(2-aminoethyl)phosphonate + diphosphate
- ModelSEED: CTP + Ciliatine = PPi + H+ + CMPciliatine
- VMH: h + CTP + (2-Aminoethyl)phosphonate => Diphosphate + CMP-2-aminoethylphosphonate

Names: Ethanolamine-phosphate cytidylyltransferase; CTP:ethanolamine-phosphate cytidylyltransferase; R04247; (2-aminoethyl)phosphonate cytidylyltransferase; ethanolamine-phosphate cytidylyltransferase
EC numbers: 2.7.7.107 ((2-aminoethyl)phosphonate cytidylyltransferase); 2.7.7.14 (ethanolamine-phosphate cytidylyltransferase)
Source identifiers: BiGG EPCTX, KEGG R04247, MetaCyc RXN-21313, Rhea 63448, ModelSEED rxn02961, VMH EPCTX
MetaNetX MNXR190964
